CMP-3-deoxy-D-manno-octulosonate biosynthesis in Burkholderia mallei (strain NCTC 10229)

Class: Nucleotide-sugar biosynthesis

Sub-pathway: CMP-3-deoxy-D-manno-octulosonate from 3-deoxy-D-manno-octulosonate and CTP
Step 1 of 1: 3-deoxy-manno-octulosonate cytidylyltransferase, gene kdsB (BMA10229_A1048), UniProt A2S515, EC 2.7.7.38
  3-deoxy-alpha-D-manno-oct-2-ulosonate + CTP = CMP-3-deoxy-beta-D-manno-octulosonate + diphosphate [RHEA:23448]
  Location: Cytoplasm
  Evidence for the pathway: by sequence model
